Organism: Homo sapiens
Source: DisGeNet, disease

Members (2):
- PCSK5, VANGL1

Category: Caudal Dysgenesis Syndrome